Type: synthetic organic

Targets:
TRPC3 [TRPC3] (channel blocker, non-selective; human)
TRPC5 [TRPC5] (channel blocker, inhibition, non-selective; pIC50 5.9; human; PMID 17658472)
TRPC6 [TRPC6] (channel blocker, non-selective; human)

Ligand: KB-R7943